On the Origin of ATP Synthesis in Cancer
On the Origin of ATP Synthesis in Cancer. Thomas N. Seyfried, et al. iScience. 2020 Nov 20;23(11):101761. PMC7677709, F4

Glutamine-Driven mSLP as a Major Source of ATP Synthesis in Cancer CellsATP synthesis through mSLP at the succinate-CoA ligase reaction (SUCL) in the glutaminolysis pathway (red) can compensate for inefficient ATP synthesis through OxPhos in cancer cells with mitochondrial abnormalities. mSLP can also compensate for inefficient ATP synthesis through glycolysis in cancer cells that express the cytoplasmic PKM2 isoform, which produces less ATP than the PKM1 isoform. These bioenergetic compensations will hold the ΔG′ATP hydrolysis at minus 56 kJ/mole, thus maintaining cancer cell viability in either the presence or absence of oxygen. Oxygen consumption in cancer cells is used more for production of ROS, which are carcinogenic and mutagenic, than for ATP synthesis. Moreover, mSLP will maintain the forward operation of the adenine nucleotide translocase thus preventing depletion of cytosolic ATP reserves from the reverse operation of the F0-F1 ATP synthase (). Release of succinate to the cytoplasm can help stabilize Hif-1a, thus linking lactic acid fermentation through glycolysis to glutamine fermentation through glutaminolysis. The diversion of CoA from succinate to acetoacetate under the metabolism of ketone bodies (β-hydroxybutyrate and acetoacetate) could indirectly reduce ATP synthesis through the SUCL reaction. The simultaneous restriction of glucose and glutamine, while elevating circulating ketone bodies, will stress the majority of signaling pathways necessary for maintaining tumor cell viability (; ). See text for additional details. BDH, β-hydroxybutyrate dehydrogenase; FAD, flavin adenine dinucleotide; GLSc, glutaminase, cytosolic; GLSm, glutaminase, mitochondrial; GLUD, glutamate dehydrogenase; GOT2, aspartate aminotransferase; KGDHC, α-ketoglutarate dehydrogenase complex; LDH, lactate dehydrogenase; NME, nucleoside diphosphate kinase; OXCT1, succinyl-CoA:3-ketoacid coenzyme A transferase 1; PC, pyruvate carboxylase; PDH, pyruvate dehydrogenase; PEP, phosphoenolpyruvate; PKM2, pyruvate kinase M2; SDH, succinate dehydrogenase; SUCL, succinate-CoA ligase.
